Relations of Homo sapiens ZBTB46 in Comparative Toxicogenomics Database, through Pathway Commons
Pathway Commons computed the links between genes from records about chemicals. Many just mean that two genes share a chemical or a treatment in the cited papers.

ZBTB46 has its expression controlled by NOG [PMID 27188386]; TGFB1 [PMID 30165855].
ZBTB46 is affected by 17beta-estradiol [PMID 30165855]; 5-aza-2'-deoxycytidine [PMID 23300844]; Arsenic [PMID 25304211]; N(alpha)-methyl-L-tryptophan [PMID 31054353]; acrylamide [PMID 32763439]; aflatoxin B1 [PMID 28458013]; all-trans-retinoic acid [PMID 33167477]; arsenite(3-) [PMID 23974009]; benzo[a]pyrene [PMID 27901495, 30157460]; benzo[e]pyrene [PMID 30157460]; cisplatin [PMID 23300844]; coumestrol [PMID 19167446]; dicrotophos [PMID 28302478]; dorsomorphin [PMID 27188386]; doxorubicin [PMID 29803840]; ethyl methanesulfonate [PMID 23649840]; lead(0) [PMID 19921347]; methapyrilene [PMID 30157460]; niclosamide [PMID 36318118]; polychlorobiphenyl [PMID 21334430]; silicon dioxide [PMID 25895662]; trichostatin A [PMID 24935251, 26272509, 27188386]; valproic acid [PMID 19101580, 24935251, 29154799]; vorinostat [PMID 27188386].